Escherichia coli serotype O:55/Salmonella enterica serotype O:50 O antigen biosynthesis

Organisms with evidence: Bacillus subtilis subsp. subtilis str. 168, Escherichia coli str. K-12 substr. MG1655, Staphylococcus aureus, Bacillus spizizenii str. W23, Escherichia coli, Escherichia coli O157:H7, Escherichia coli O55:H7
Source: MetaCyc
The source copy stores no step order; order and directions below are inferred from shared metabolites.

Identifier: PWY-8217
Synonyms: Salmonella enterica group Z O antigen biosynthesis; Salmonella enterica serotype O:50 O antigen biosynthesis
Pathway class: O-Antigen Biosynthesis
Expected taxonomic range: Gammaproteobacteria

Reactions in order:
1. UDP-N-acetyl-α-D-glucosamine + di-trans,octa-cis-undecaprenyl phosphate => N-acetyl-α-D-glucosaminyldiphospho-ditrans,octacis-undecaprenol + UMP (EC 2.7.8.33; GLCNACPTRANS-RXN)
   enzyme: UDP-N-acetylglucosamine—undecaprenyl-phosphate N-acetylglucosaminephosphotransferase [Bacillus subtilis], encoded by tagO (BSU35530); inhibited by a tunicamycin; located in plasma membrane (sensu Gram-positive Bacteria)
   enzyme: UDP-N-acetylglucosamine—undecaprenyl-phosphate N-acetylglucosaminephosphotransferase [Escherichia coli], encoded by rfe (b3784); cofactors: Mg2+; activated by CHAPS; inhibited by a tunicamycin; located in inner membrane (sensu Gram-negative Bacteria), cell wall (sensu Gram-negative Bacteria)
   enzyme: UDP-N-acetylglucosamine—undecaprenyl-phosphate N-acetylglucosaminephosphotransferase [Staphylococcus aureus], encoded by tarO (X5EH87); inhibited by a tunicamycin
   enzyme: undecaprenyl-phosphate N-acetylglucosaminyl 1-phosphate transferase [Bacillus subtilis], encoded by tarO (Q3V4K4); inhibited by a tunicamycin
   enzyme: UDP-N-acetylglucosamine—undecaprenyl-phosphate N-acetylglucosaminephosphotransferase, gene not recorded
   enzyme: UDP-N-acetylglucosamine-undecaprenyl-phosphate N-acetylglucosaminephosphotransferase [Escherichia coli], encoded by wecA
2. N-acetyl-α-D-glucosaminyldiphospho-ditrans,octacis-undecaprenol => N-acetyl-α-D-galactosaminyldiphospho-ditrans,octacis-undecaprenol (EC 5.1.3.26; RXN-14572)
   enzyme: N-acetyl-α-D-glucosaminyl-diphospho-ditrans,octacis-undecaprenol 4-epimerase [Escherichia coli], encoded by gnu (Q4KXC7), gnu (Z3206)
3. UDP-α-D-galactose + N-acetyl-α-D-galactosaminyldiphospho-ditrans,octacis-undecaprenol => alpha-D-Gal-(1->3)-alpha-D-GalNAc-PP-Und + UDP + H+ (EC 2.4.1.-; RXN-22119)
   enzyme: UDP-galactose:alpha-D-GalNAc-PP-Und alpha-(1,3)-galactosyltransferase, gene not recorded
4. UDP-N-acetyl-α-D-glucosamine + alpha-D-Gal-(1->3)-alpha-D-GalNAc-PP-Und => UDP + beta-D-GlcNAc-(1->3)-alpha-D-Gal-(1->3)-GalNAc-PP-Und + H+ (EC 2.4.1.-; RXN-22120)
   enzyme: UDP-GlcNAc:alpha-D-Gal-(1,3)-alpha-D-GalNAc-PP-Und beta-(1-3)-N-acetylglucosaminyltransferase, gene not recorded
5. UDP-α-D-galactose + beta-D-GlcNAc-(1->3)-alpha-D-Gal-(1->3)-GalNAc-PP-Und => UDP + β-D-galactosyl-[1→3]-N-acetyl-β-D-glucosaminyl-[1→3]-α-D-galactosyl-[1→3]-N-acetyl-D-galactosamine + H+ (EC 2.4.1.-; RXN-22118)
   enzyme: UDP-galactose:beta-D-GlcNAc-(1,3)-alpha-D-Gal-(1,3)-GalNAc-PP-Und beta-(1,3)-galactosyltransferase, gene not recorded
6. GDP-β-colitose + β-D-galactosyl-[1→3]-N-acetyl-β-D-glucosaminyl-[1→3]-α-D-galactosyl-[1→3]-N-acetyl-D-galactosamine => alpha-L-Col-(1->2)-beta-D-Gal-(1->3)-beta-D-GlcNAc-(1->3)-alpha-D-Gal-(1->3)-GalNAc-PP-Und + GDP + H+ (EC 2.4.1.341; RXN-17515)
   enzyme: alpha1,2-colitosyltransferase [Escherichia coli O55:H7], encoded by wbgN (D3QY17)
7. alpha-L-Col-(1->2)-beta-D-Gal-(1->3)-beta-D-GlcNAc-(1->3)-alpha-D-Gal-(1->3)-GalNAc-PP-Und + H+ [out] => alpha-L-Col-(1->2)-beta-D-Gal-(1->3)-beta-D-GlcNAc-(1->3)-alpha-D-Gal-(1->3)-GalNAc-PP-Und [out] + H+ (RXN-22121)
   enzyme: Escherichia coli O:55 antigen repeat unit flippase, gene not recorded
8. 2 alpha-L-Col-(1->2)-beta-D-Gal-(1->3)-beta-D-GlcNAc-(1->3)-alpha-D-Gal-(1->3)-GalNAc-PP-Und => Escherichia coli serotype O:55/Salmonella enterica serotype O:50 O antigen + di-trans,octa-cis-undecaprenyl diphosphate + H+ (EC 2.4.99.-; RXN-22122)
   enzyme: Escherichia coli O:55 antigen polymerase, gene not recorded
   follows step 6

Genes (6): tagO, rfe, tarO, wecA, gnu, wbgN
